Pathway figure: Proposed pathway for grisechelin A (4) biosynthesis in S
Paper: Biosynthetic Potential-Based Strain Prioritization for Natural Product Discovery: A Showcase for Diterpenoid-Producing Actinomycetes. Pengfei Xie, et al. J Nat Prod. 2014 Feb 28;77(2):377-387. PMC3963700, F5

Caption: Proposed pathway for grisechelin A (4) biosynthesis in S. griseus CB00830, featuring 7-chlorotryptophan and 7-chloro-3-hydroxyquinaldic acid as key intermediates and a NRPS biosynthetic machinery incorporating 7-chloro-3-hydroxyquinaldic acid and two molecules of l-cysteine to afford the nonribosomal peptide backbone, as supported by the isolation of shunt metabolites grisechelins B (5), C (6), and D (7), 4-chloroanthranilamide (8), and methyl 4-chloroanthranilate (9) from the same strain. “–S-Enz” depicts biosynthetic intermediates covalently tethered to the peptidyl carrier protein of the NRPS.
